Automatic matches of the figure's words to Homo sapiens gene names (unchecked): LRP5, CTNNB1, APC, RUNX2, SP7

Caption: Mechanisms of osteogenic differentiation of GLP-1RA on BMSCs. GLP-1 promotes the proliferation of BMSCs, the expression of OCN and RUNX2, and osteogenic differentiation by regulating the Wnt/LRP5/β-catenin signaling pathways
Paper: Semaglutide promotes the proliferation and osteogenic differentiation of bone-derived mesenchymal stem cells through activation of the Wnt/LRP5/β-catenin signaling pathway. Yawei Tian, et al. Front Pharmacol. 2025;16(NA). PMC11931165, F8
Pathway figure: Osteogenic differentiation of GLP-1RA on BMSCs
